OptFlux repository model iSR432: Nucleotide Salvage Pathway
Organism: an organism that the file does not name
7 reactions.

1. ribonucleoside-triphosphatereductase(GTP) (RNTR2), EC 1.17.4.2
   GTP C10H12N5O14P3 + Reduced thioredoxin → DGTP C10H12N5O13P3 + H2O + Oxidized thioredoxin  (cytosol)

2. nucleoside-triphosphatase(dGTP) (NTP4), EC 3.6.1.15
   DGTP C10H12N5O13P3 + H2O → DGDP C10H12N5O10P2 + H+ + Phosphate  (cytosol)

3. ribonucleoside-triphosphatereductase(CTP) (RNTR3), EC 1.17.4.2
   CTP C9H12N3O14P3 + Reduced thioredoxin → DCTP C9H12N3O13P3 + H2O + Oxidized thioredoxin  (cytosol)

4. ribonucleoside-triphosphatereductase(ATP) (RNTR1), EC 1.17.4.2
   ATP C10H12N5O13P3 + Reduced thioredoxin → DATP C10H12N5O12P3 + H2O + Oxidized thioredoxin  (cytosol)

5. cytidinekinase(GTP) (CYTDK2), EC 2.7.1.48
   Cytidine + GTP C10H12N5O14P3 → CMP C9H12N3O8P + GDP C10H12N5O11P2 + H+  (cytosol)

6. nucleoside-triphosphatase(GTP) (NTP3), EC 3.6.1.15
   GTP C10H12N5O14P3 + H2O → GDP C10H12N5O11P2 + H+ + Phosphate  (cytosol)

7. uridylatekinase(dUMP) (URIDK2r), EC 2.7.4.22
   ATP C10H12N5O13P3 + DUMP C9H11N2O8P ⇌ ADP C10H12N5O10P2 + DUDP C9H11N2O11P2  (cytosol)